4-ethylnaphthalen-1-yl-(1-pentylindol-3-yl)methanone
Mus musculus, Comparative Toxicogenomics Database, MeSH C582338

Interactions in context:
- [AM 251 binds to and results in decreased activity of CNR1 protein] which results in decreased susceptibility to 4-ethylnaphthalen-1-yl-(1-pentylindol-3-yl)methanone (PMID 24211273)
- CNR1 protein affects the susceptibility to 4-ethylnaphthalen-1-yl-(1-pentylindol-3-yl)methanone (PMID 24211273)

Effects on cell and tissue processes:
- 4-ethylnaphthalen-1-yl-(1-pentylindol-3-yl)methanone affects adult behavior, in Body Regions (PMID 27449567)
- 4-ethylnaphthalen-1-yl-(1-pentylindol-3-yl)methanone affects cellular response to toxic substance, in Prosencephalon, Neurons, Cells, Cultured (PMID 24211273)
- [AM 251 binds to and results in decreased activity of CNR1 protein] inhibits the reaction [4-ethylnaphthalen-1-yl-(1-pentylindol-3-yl)methanone affects cellular response to toxic substance], in Prosencephalon, Neurons, Cells, Cultured (PMID 24211273)
- 4-ethylnaphthalen-1-yl-(1-pentylindol-3-yl)methanone results in decreased exploration behavior, in Body Regions (PMID 27449567)
- 4-ethylnaphthalen-1-yl-(1-pentylindol-3-yl)methanone affects multicellular organismal homeostasis, in Body Regions (PMID 27449567)
- 4-ethylnaphthalen-1-yl-(1-pentylindol-3-yl)methanone results in decreased multicellular organismal movement, in Body Regions (PMID 27449567)
- 4-ethylnaphthalen-1-yl-(1-pentylindol-3-yl)methanone results in increased negative regulation of locomotion involved in locomotory behavior (PMID 26875756)
- 4-ethylnaphthalen-1-yl-(1-pentylindol-3-yl)methanone affects pilomotor reflex, in Animal Fur (PMID 27449567)
- 4-ethylnaphthalen-1-yl-(1-pentylindol-3-yl)methanone affects positive regulation of neuron apoptotic process, in Prosencephalon, Neurons, Cells, Cultured (PMID 24211273)
- [AM 251 binds to and results in decreased activity of CNR1 protein] inhibits the reaction [4-ethylnaphthalen-1-yl-(1-pentylindol-3-yl)methanone affects positive regulation of neuron death], in Prosencephalon, Neurons, Cells, Cultured (PMID 24211273)
- 4-ethylnaphthalen-1-yl-(1-pentylindol-3-yl)methanone results in decreased positive regulation of response to external stimulus, in Body Regions (PMID 27449567)
- 4-ethylnaphthalen-1-yl-(1-pentylindol-3-yl)methanone results in increased positive regulation of tonic skeletal muscle contraction, in Muscle, Skeletal (PMID 27449567)
- 4-ethylnaphthalen-1-yl-(1-pentylindol-3-yl)methanone results in increased reflex, in Eyelids (PMID 27449567)
- 4-ethylnaphthalen-1-yl-(1-pentylindol-3-yl)methanone affects regulation of mechanosensory behavior, in Body Regions (PMID 27449567)
- 4-ethylnaphthalen-1-yl-(1-pentylindol-3-yl)methanone affects regulation of mechanosensory behavior, in Forelimb (PMID 27449567)
- 4-ethylnaphthalen-1-yl-(1-pentylindol-3-yl)methanone affects startle response, in Body Regions (PMID 27449567)
- 4-ethylnaphthalen-1-yl-(1-pentylindol-3-yl)methanone affects walking behavior, in Body Regions (PMID 27449567)
